Left side:
- 1-methylnicotinamide (outside): CHEBI:16797; formula C7H9N2O, charge 1; SMILES C[n+]1cccc(C(N)=O)c1
Right side:
- 1-methylnicotinamide (inside): CHEBI:16797; formula C7H9N2O, charge 1; SMILES C[n+]1cccc(C(N)=O)c1
Reaction SMILES (left to right): C[N+]1=CC(C(N)=O)=CC=C1>>C[N+]1=CC(C(N)=O)=CC=C1
Status: approved, transport across a membrane, chemically balanced.

Enzymes curated in Swiss-Prot (12 proteins, 7 organisms):
- Homo sapiens (Human): SLC22A2, Solute carrier family 22 member 2 (O15244; experimental; PMID:9260930); SLC22A1, Solute carrier family 22 member 1 (O15245; experimental; PMID:9260930)
- Rattus norvegicus (Rat): Slc22a1, Solute carrier family 22 member 1 (Q63089; experimental; PMID:10570053, PMID:11502595, PMID:8955087); Slc22a2, Solute carrier family 22 member 2 (Q9R0W2; by similarity)
- Bos taurus (Bovine): SLC22A1, Solute carrier family 22 member 1 (A7MBE0; by similarity)
- Mus musculus (Mouse): Slc22a1, Solute carrier family 22 member 1 (O08966; by similarity); Slc22a2, Solute carrier family 22 member 2 (O70577; by similarity)
- Oryctolagus cuniculus (Rabbit): SLC22A1, Solute carrier family 22 member 1 (O77504; by similarity); SLC22A2, Solute carrier family 22 member 2 (Q8MJI6; by similarity)
- Pongo abelii (Sumatran orangutan) (Pongo pygmaeus abelii): SLC22A2, Solute carrier family 22 member 2 (Q5R5H7; by similarity)
- Sus scrofa (Pig): SLC22A2, Solute carrier family 22 member 2 (O02713; by similarity); SLC22A1, Solute carrier family 22 member 1 (Q863T6; by similarity)

Literature: PMID:9260930, PMID:8955087, PMID:11502595

These participants make up RHEA:73859: 1-methylnicotinamide(out) = 1-methylnicotinamide(in)
